# Mefluidide
KEGG compound C18743

Properties:
* Formula: C11H13F3N2O3S
* Exact mass: 310.0599
* Mol weight: 310.2927

Classification:
* Pesticides > Pesticides > Herbicides > Anilide herbicides

Cross-references:
* CAS: 53780-34-0
* PubChem: 124489417
* ChEBI: 81930
